Automatic matches of the figure's words to Homo sapiens gene names (unchecked): STAT1, STAT2, IRF9, MAVS, TLR9, MYD88, TLR8, TLR7, TRAF6, IRF3, IRF7, TLR3, AIM2, CGAS

Caption: Innate viral sensing and cellular response to viral infection and host response to radiation-induced inflammation. A) The presence of viral nucleic acids within different cellular compartments activates PRRs. RIG-I and MDA-5 are cytosolic PRRs that sense viral dsRNA in association with the MAVS complex that interacts with TBK1-IKKε. IRF3 and IRF7 are phosphorylated and translocate to the nucleus to initiate transcription of type I IFNs and ISGs. A subset of endosomal TLRs detect nucleic acid species. TLR9 senses unmethylated CpG-DNA, and TLR7 and TLR8 recognize ssRNA. TLR7, 8, and 9 signal through a pathway dependent on the adapter, MyD88. TLR3 senses dsRNA and triggers the TRIF-dependent pathway. Both MyD88 and TRIF-dependent signaling converge to activate TRAF6, whereas TRIF-dependent signaling also involves TBK1-IKKε. Collectively, endosomal TLR signaling leads to Nuclear factor kappa B (NFĸB) activation and transcriptional activation of type I IFN via IRF7 and IRF3. Cytosolic dsDNA can activate the AIM2 inflammasome to induce pro-inflammatory cytokines and caspase-1–mediated pyroptosis. Cytosolic viral dsDNA is also recognized by cGAS, which catalyzes production of cGAMP. cGAMP activates the endoplasmic reticulum-localized adapter, STING, causing STING to dimerize and translocate to nucleus where it activates TBK1, leading to IRF3 phosphorylation and nuclear translocation. NF-ĸB signaling is also activated downstream of STING via IKKε. B) Radiation-induced DNA damage results in double-stranded DNA breaks (DSBs) and micronuclei carrying fragmented dsDNA rupture in the cytoplasm, triggering cGAS-STING signaling and a type I IFN response. Exosomes loaded with radiation-induced dsDNA fragments as well as extracellular cGAMP activate the cGAS-STING pathway and type I IFN signaling. Type I IFNs bind cognate IFNAR complexes leading to phosphorylation of JAK1 and TYK2. This promotes the recruitment of STAT1 and STAT2 and IRF9 to form the ISGF3 complex, which translocates to the nucleus and binds ISREs, leading to transcription of ISGs. AIM2 = absent in melanoma 2; cGAMP = 2’3’-cyclic CMP-AMP; cGAS = cGAMP synthase; dsDNA = double-stranded DNA; dsRNA = double-stranded RNA; IFN = interferon; IFNAR = interferon-alpha/beta receptor; IKK = IĸB kinase; IRF = interferon regulatory factor; ISG = interferon-stimulated genes; ISREs = interferon-stimulated response elements; JAK1 = Janus kinase 1; MAVS = mitochondrial antiviral signaling; MDA-5 = melanoma differentiation-associated protein 5; PRR = pattern recognition receptor; RIG-I = retinoic acid-inducible gene-I; ssRNA = singe-stranded RNA; STAT = signal transducers and activators of transcription; STING = stimulator of interferon genes; TBK1 = TANK binding kinase 1; TLR = toll-like receptor; TRIF = TIR domian containing adapter-inducing interferon-β; TYK2 = tyrosine kinase 2.
Paper: Parallels Between the Antiviral State and the Irradiated State. Heather M McGee, et al. J Natl Cancer Inst. 2021 Aug;113(8):969-979. PMC8502484, F1
Pathway figure: Parallels Between the Antiviral State and the Irradiated State
